(5'-(4-amino-7,7-dimethyl-2-trifluoromethyl-7H-pyrimido(4,5-b)(1,4)oxazin-6-yl)-2',3'-dihydrospiro(cyclohexane-1,1'-inden)-4-yl)acetic acid
Canis lupus familiaris, Comparative Toxicogenomics Database, MeSH C000603501

Effects on cell and tissue processes:
- [Corn Oil co-treated with (5'-(4-amino-7,7-dimethyl-2-trifluoromethyl-7H-pyrimido(4,5-b)(1,4)oxazin-6-yl)-2',3'-dihydrospiro(cyclohexane-1,1'-inden)-4-yl)acetic acid] results in increased L-aspartate:2-oxoglutarate aminotransferase activity, in Plasma (PMID 29479035)
- Orlistat inhibits the reaction [[Corn Oil co-treated with (5'-(4-amino-7,7-dimethyl-2-trifluoromethyl-7H-pyrimido(4,5-b)(1,4)oxazin-6-yl)-2',3'-dihydrospiro(cyclohexane-1,1'-inden)-4-yl)acetic acid] results in increased L-aspartate:2-oxoglutarate aminotransferase activity], in Plasma (PMID 29479035)
